Complex: PU.1-Sin3A-Hdac-MeCP2 complex
Species: Mus musculus
Database: CORUM
Description: The authors suggest that MeCP2 acts as a corepressor of PU.1 probably due to facilitating complex formation with mSin3A and HDACs.
Functions: DNA topological change; negative regulation of transcription, DNA-templated; protein deacetylation; DNA binding; chromosome organization; erythrocyte differentiation; nucleus
Purification: affinity chromatography technologies
Reference: PMID 14647463

Subunits (4):
- Hdac1 (histone deacetylase 1): Histone deacetylase 1
- Mecp2 (methyl CpG binding protein 2): Methyl-CpG-binding protein 2
- Sin3a (SIN3 transcription regulator family member A): Paired amphipathic helix protein Sin3a
- Spi1 (Spi-1 proto-oncogene): Transcription factor PU.1
